4-(2-phenyl-5,7-bis(trifluoromethyl)pyrazolo(1,5-a)pyrimidin-3-yl)phenol
Mus musculus, Comparative Toxicogenomics Database, MeSH C556295

Interactions in context:
- 4-(2-phenyl-5,7-bis(trifluoromethyl)pyrazolo(1,5-a)pyrimidin-3-yl)phenol promotes the reaction [Dibutyl Phthalate results in increased activity of CASP3 protein] (PMID 27581038)
- [4-(6-bromo-1,3-benzodioxol-5-yl)-3a,4,5,9b-3H-cyclopenta(c)quinoline co-treated with 1,3-bis(4-hydroxyphenyl)-4-methyl-5-(4-(2-piperidinylethoxy)phenol)-1H-pyrazole co-treated with 4-(2-phenyl-5,7-bis(trifluoromethyl)pyrazolo(1,5-a)pyrimidin-3-yl)phenol] inhibits the reaction [Dieldrin results in increased phosphorylation of MAPK1 protein] (PMID 21278053)
- [4-(6-bromo-1,3-benzodioxol-5-yl)-3a,4,5,9b-3H-cyclopenta(c)quinoline co-treated with 1,3-bis(4-hydroxyphenyl)-4-methyl-5-(4-(2-piperidinylethoxy)phenol)-1H-pyrazole co-treated with 4-(2-phenyl-5,7-bis(trifluoromethyl)pyrazolo(1,5-a)pyrimidin-3-yl)phenol] inhibits the reaction [Dieldrin results in increased phosphorylation of MAPK3 protein] (PMID 21278053)
- 4-(2-phenyl-5,7-bis(trifluoromethyl)pyrazolo(1,5-a)pyrimidin-3-yl)phenol affects the reaction [bisphenol A affects the expression of NPY mRNA] (PMID 32960947)
- 4-(2-phenyl-5,7-bis(trifluoromethyl)pyrazolo(1,5-a)pyrimidin-3-yl)phenol inhibits the reaction [bisphenol A results in increased secretion of TGFB1 protein] (PMID 35051763)
- 4-(2-phenyl-5,7-bis(trifluoromethyl)pyrazolo(1,5-a)pyrimidin-3-yl)phenol inhibits the reaction [bisphenol A results in increased secretion of VEGFA protein] (PMID 35051763)

Effects on cell and tissue processes:
- 4-(2-phenyl-5,7-bis(trifluoromethyl)pyrazolo(1,5-a)pyrimidin-3-yl)phenol inhibits the reaction [bisphenol A results in increased angiogenesis], in Dermis (PMID 35051763)
- 4-(2-phenyl-5,7-bis(trifluoromethyl)pyrazolo(1,5-a)pyrimidin-3-yl)phenol affects the reaction [Estradiol affects the reaction [PTK2B protein affects bone mineralization]], in Skull, Osteoclasts (PMID 29428397)
- 4-(2-phenyl-5,7-bis(trifluoromethyl)pyrazolo(1,5-a)pyrimidin-3-yl)phenol affects the reaction [PTK2B protein affects bone mineralization], in Skull, Osteoclasts (PMID 29428397)
- 4-(2-phenyl-5,7-bis(trifluoromethyl)pyrazolo(1,5-a)pyrimidin-3-yl)phenol inhibits the reaction [Estradiol results in increased bone mineralization], in Skull, Osteoclasts (PMID 29428397)
- 4-(2-phenyl-5,7-bis(trifluoromethyl)pyrazolo(1,5-a)pyrimidin-3-yl)phenol inhibits the reaction [bisphenol A results in increased collagen fibril organization], in Dermis (PMID 35051763)
- 4-(2-phenyl-5,7-bis(trifluoromethyl)pyrazolo(1,5-a)pyrimidin-3-yl)phenol promotes the reaction [Dibutyl Phthalate results in increased lactate dehydrogenase activity], in Neocortex, Neurons, Cells, Cultured (PMID 27581038)
- 4-(2-phenyl-5,7-bis(trifluoromethyl)pyrazolo(1,5-a)pyrimidin-3-yl)phenol inhibits the reaction [bisphenol A results in increased myofibroblast differentiation], in Dermis (PMID 35051763)
- 4-(2-phenyl-5,7-bis(trifluoromethyl)pyrazolo(1,5-a)pyrimidin-3-yl)phenol affects the reaction [bisphenol A results in increased voltage-gated sodium channel activity], in Ganglia, Spinal (PMID 31312012)
